# KCNJ5 mutation
KEGG variant 3762v1, Homo sapiens
Type: 
Gene: KCNJ5  G protein-activated inward rectifier potassium channel 4

## Variations
- mutations; OmimVar: 600734

## Networks
- Renin-angiotensin-aldosterone signaling (nt06316)

## Diseases
- Primary aldosteronism (H01603)

## References
- Dutta RK et al. Genetics of primary hyperaldosteronism. Endocr Relat Cancer 23:R437-54 (2016) doi:10.1530/ERC-16-0055
- Zennaro MC et al. Integrating genetics and genomics in primary aldosteronism. Hypertension 60:580-8 (2012) doi:10.1161/HYPERTENSIONAHA.111.188250
- Al-Salameh A et al. Overview of the genetic determinants of primary aldosteronism. Appl Clin Genet 7:67-79 (2014) doi:10.2147/TACG.S45620
